One subsystem of OptFlux repository model iFap484, a genome-scale metabolic model of Faecalibacterium prausnitzii: 8 reactions and 9 genes.

1. L-asparaginase, EC 3.5.1.1
   H2O_H2O + L-Asparagine_C4H8N2O3 => Ammonium_H3N + L-Aspartate_C4H7NO4  (cytosol)
   Genes: FAEPRAA2165_02755

2. asparagine synthetase, EC 6.3.1.1
   ATP_C10H16N5O13P3 + Ammonium_H3N + L-Aspartate_C4H7NO4 => H+ + L-Asparagine_C4H8N2O3 + Diphosphate_H4O7P2 + AMP_C10H14N5O7P  (cytosol)
   Genes: FAEPRAA2165_02806

3. glutamine synthetase, EC 6.3.1.2
   ATP_C10H16N5O13P3 + Ammonium_H3N + L-Glutamate_C5H9NO4 => ADP_C10H15N5O10P2 + H+ + Phosphate_H3O4P + L-Glutamine_C5H10N2O3  (cytosol)
   Genes: FAEPRAA2165_02489

4. asparagine synthase (glutamine-hydrolysing), EC 6.3.5.4
   ATP_C10H16N5O13P3 + H2O_H2O + L-Aspartate_C4H7NO4 + L-Glutamine_C5H10N2O3 => H+ + L-Asparagine_C4H8N2O3 + Diphosphate_H4O7P2 + AMP_C10H14N5O7P + L-Glutamate_C5H9NO4  (cytosol)
   Genes: FAEPRAA2165_01847

5. aspartate transaminase, EC 2.6.1.1
   2-Oxoglutarate_C5H6O5 + L-Aspartate_C4H7NO4 <=> Oxaloacetate_C4H4O5 + L-Glutamate_C5H9NO4  (cytosol)
   Genes: FAEPRAA2165_00671

6. glutamate dehydrogenase (NADP), EC 1.4.1.4
   H2O_H2O + NADP+_C21H28N7O17P3 + L-Glutamate_C5H9NO4 <=> H+ + Ammonium_H3N + NADPH_C21H30N7O17P3 + 2-Oxoglutarate_C5H6O5  (cytosol)
   Genes: FAEPRAA2165_02184

7. glutamate synthase (NADPH), EC 1.4.1.13
   H+ + NADPH_C21H30N7O17P3 + 2-Oxoglutarate_C5H6O5 + L-Glutamine_C5H10N2O3 => NADP+_C21H28N7O17P3 + 2 L-Glutamate_C5H9NO4  (cytosol)
   Genes: FAEPRAA2165_00732 and FAEPRAA2165_02189 and FAEPRAA2165_02500

8. Glutamate synthase [NADH], EC 1.4.1.14
   NADH_C21H29N7O14P2 + 2-Oxoglutarate_C5H6O5 + L-Glutamine_C5H10N2O3 => NAD+_C21H27N7O14P2 + 2 L-Glutamate_C5H9NO4  (cytosol)
   Genes: FAEPRAA2165_00732 and FAEPRAA2165_02189 and FAEPRAA2165_02500

Genes: FAEPRAA2165_02755, FAEPRAA2165_01847, FAEPRAA2165_02806, FAEPRAA2165_00671, FAEPRAA2165_02489, FAEPRAA2165_00732, FAEPRAA2165_02189, FAEPRAA2165_02500, FAEPRAA2165_02184

Subsystem: Alanine and Aspartate and Glutamate